Atxn7 (MGI:MGI:2179277)
Organism: Mus musculus
Type: Gene Ontology causal activity model

Annotated activities:
- Atxn7 has chromatin binding; input Rho [direct assay: PMID 14613968]
- Atxn7 has chromatin binding; input Opn1sw [direct assay: PMID 14613968]
- Atxn7 acts causally upstream of or within negative regulation of phosphorylation [mutant phenotype: PMID 18216249]
- Atxn7 acts causally upstream of or within negative regulation of insulin-like growth factor receptor signaling pathway [mutant phenotype: PMID 18216249]
- Atxn7 acts causally upstream of or within positive regulation of transcription by RNA polymerase II [mutant phenotype: PMID 18216249]
- Atxn7 has protein binding; input Crx [physical interaction: PMID 14613968]
Other statements:
- Atxn7 (located in cytoplasm) [direct assay: PMID 12039035]
- Atxn7 (located in nucleus) [direct assay: PMID 14613968]